# Cardiolipin synthase (CRD1, YDL142C, UniProt Q07560); also called CLS (part 1 of 13)

Organism: Saccharomyces cerevisiae S288C
EC: 2.7.8.41
Location: Mitochondrion inner membrane; Multi-pass membrane protein
General function: Involved in phosphotransferase activity, for other substituted phosphate groups
Specific function: Catalyzes the reversible phosphatidyl group transfer from one phosphatidylglycerol molecule to another to form cardiolipin (CL) (diphosphatidylglycerol) and glycerol

## Reactions
CDP-diacylglycerol + phosphatidylglycerol => cardiolipin + Cytidine monophosphate [mitochondrion] (PMID 19321003, 2171667)
PG(16:0/16:0) + CDP-DG(16:0/16:0) => Cytidine monophosphate + hydron + CL(16:0/16:0/16:0/16:0)
PG(16:0/16:0) + CDP-DG(14:0/14:0) => Cytidine monophosphate + hydron + CL(16:0/16:0/16:0/16:0)
PG(14:0/14:0) + CDP-DG(14:0/14:0) => Cytidine monophosphate + hydron + CL(16:0/16:0/16:0/16:0)
PG(14:0/14:0) + CDP-DG(14:0/16:0) => Cytidine monophosphate + hydron + CL(16:0/16:0/16:0/16:0)
PG(14:0/14:0) + CDP-DG(14:0/16:0) => Cytidine monophosphate + hydron + CL(14:0/14:0/14:0/16:0)
PG(12:0/12:0) + CDP-DG(12:0/26:1(11Z)) => Cytidine monophosphate + hydron + CL(12:0/12:0/12:0/26:1(11Z))
PG(12:0/12:0) + CDP-DG(12:0/26:1(9Z)) => Cytidine monophosphate + hydron + CL(12:0/12:0/12:0/26:1(9Z))
PG(12:0/12:0) + CDP-DG(12:0/28:0) => Cytidine monophosphate + hydron + CL(12:0/12:0/12:0/28:0)
PG(12:0/12:0) + CDP-DG(12:0/28:1(11Z)) => Cytidine monophosphate + hydron + CL(12:0/12:0/12:0/28:1(11Z))
PG(12:0/12:0) + CDP-DG(12:0/28:1(9Z)) => Cytidine monophosphate + hydron + CL(12:0/12:0/12:0/28:1(9Z))
PG(12:0/12:0) + CDP-DG(12:0/30:0) => Cytidine monophosphate + hydron + CL(12:0/12:0/12:0/30:0)
PG(12:0/12:0) + CDP-DG(14:0/20:0) => Cytidine monophosphate + hydron + CL(12:0/12:0/14:0/20:0)
PG(12:0/12:0) + CDP-DG(16:0/16:0) => Cytidine monophosphate + hydron + CL(12:0/12:0/14:0/22:1(11Z))
PG(12:0/12:0) + CDP-DG(14:0/22:1(9Z)) => Cytidine monophosphate + hydron + CL(12:0/12:0/14:0/22:1(9Z))
PG(12:0/12:0) + CDP-DG(14:0/24:0) => Cytidine monophosphate + hydron + CL(12:0/12:0/14:0/24:0)
PG(12:0/12:0) + CDP-DG(14:0/24:1(11Z)) => Cytidine monophosphate + hydron + CL(12:0/12:0/14:0/24:1(11Z))
PG(12:0/12:0) + CDP-DG(14:0/24:1(9Z)) => Cytidine monophosphate + hydron + CL(12:0/12:0/14:0/24:1(9Z))
PG(12:0/12:0) + CDP-DG(14:0/26:0) => Cytidine monophosphate + hydron + CL(12:0/12:0/14:0/26:0)
PG(12:0/12:0) + CDP-DG(14:0/26:1(11Z)) => Cytidine monophosphate + hydron + CL(12:0/12:0/14:0/26:1(11Z))
PG(12:0/12:0) + CDP-DG(14:0/26:1(9Z)) => Cytidine monophosphate + hydron + CL(12:0/12:0/14:0/26:1(9Z))
PG(12:0/12:0) + CDP-DG(14:0/28:0) => Cytidine monophosphate + hydron + CL(12:0/12:0/14:0/28:0)
PG(12:0/12:0) + CDP-DG(14:0/28:1(11Z)) => Cytidine monophosphate + hydron + CL(12:0/12:0/14:0/28:1(11Z))
PG(12:0/12:0) + CDP-DG(14:0/28:1(9Z)) => Cytidine monophosphate + hydron + CL(12:0/12:0/14:0/28:1(9Z))
PG(12:0/12:0) + CDP-DG(14:0/30:0) => Cytidine monophosphate + hydron + CL(12:0/12:0/14:0/30:0)
PG(12:0/12:0) + CDP-DG(14:1(11Z)/22:0) => Cytidine monophosphate + hydron + CL(12:0/12:0/14:1(11Z)/22:0)
PG(12:0/12:0) + CDP-DG(16:0/16:0) => Cytidine monophosphate + hydron + CL(12:0/12:0/14:1(11Z)/22:1(11Z))
PG(12:0/12:0) + CDP-DG(14:1(11Z)/22:1(9Z)) => Cytidine monophosphate + hydron + CL(12:0/12:0/14:1(11Z)/22:1(9Z))
PG(12:0/12:0) + CDP-DG(14:1(11Z)/24:0) => Cytidine monophosphate + hydron + CL(12:0/12:0/14:1(11Z)/24:0)
PG(12:0/12:0) + CDP-DG(14:1(11Z)/24:1(11Z)) => Cytidine monophosphate + hydron + CL(12:0/12:0/14:1(11Z)/24:1(11Z))
PG(12:0/12:0) + CDP-DG(16:0/20:1(11Z)) => Cytidine monophosphate + hydron + CL(12:0/12:0/16:0/20:1(11Z))
PG(12:0/12:0) + CDP-DG(16:0/20:1(13Z)) => Cytidine monophosphate + hydron + CL(12:0/12:0/16:0/20:1(13Z))
PG(12:0/12:0) + CDP-DG(16:0/22:0) => Cytidine monophosphate + hydron + CL(12:0/12:0/16:0/22:0)
PG(12:0/12:0) + CDP-DG(16:0/16:0) => Cytidine monophosphate + hydron + CL(12:0/12:0/16:0/22:1(11Z))
PG(12:0/12:0) + CDP-DG(16:0/22:1(9Z)) => Cytidine monophosphate + hydron + CL(12:0/12:0/16:0/22:1(9Z))
PG(12:0/12:0) + CDP-DG(16:0/24:0) => Cytidine monophosphate + hydron + CL(12:0/12:0/16:0/24:0)
PG(12:0/12:0) + CDP-DG(16:0/24:1(11Z)) => Cytidine monophosphate + hydron + CL(12:0/12:0/16:0/24:1(11Z))
PG(12:0/12:0) + CDP-DG(16:0/24:1(9Z)) => Cytidine monophosphate + hydron + CL(12:0/12:0/16:0/24:1(9Z))
PG(12:0/12:0) + CDP-DG(16:0/26:0) => Cytidine monophosphate + hydron + CL(12:0/12:0/16:0/26:0)
PG(12:0/12:0) + CDP-DG(16:0/26:1(11Z)) => Cytidine monophosphate + hydron + CL(12:0/12:0/16:0/26:1(11Z))
PG(12:0/12:0) + CDP-DG(16:0/26:1(9Z)) => Cytidine monophosphate + hydron + CL(12:0/12:0/16:0/26:1(9Z))
PG(12:0/12:0) + CDP-DG(16:0/28:0) => Cytidine monophosphate + hydron + CL(12:0/12:0/16:0/28:0)
PG(12:0/12:0) + CDP-DG(16:0/28:1(11Z)) => Cytidine monophosphate + hydron + CL(12:0/12:0/16:0/28:1(11Z))
PG(12:0/12:0) + CDP-DG(16:0/28:1(9Z)) => Cytidine monophosphate + hydron + CL(12:0/12:0/16:0/28:1(9Z))
PG(12:0/12:0) + CDP-DG(16:0/30:0) => Cytidine monophosphate + hydron + CL(12:0/12:0/16:0/30:0)
PG(12:0/12:0) + CDP-DG(16:1(11Z)/20:0) => Cytidine monophosphate + hydron + CL(12:0/12:0/16:1(11Z)/20:0)
PG(12:0/12:0) + CDP-DG(16:1(11Z)/20:1(11Z)) => Cytidine monophosphate + hydron + CL(12:0/12:0/16:1(11Z)/20:1(11Z))
PG(12:0/12:0) + CDP-DG(16:1(11Z)/20:1(13Z)) => Cytidine monophosphate + hydron + CL(12:0/12:0/16:1(11Z)/20:1(13Z))
PG(12:0/12:0) + CDP-DG(16:1(11Z)/22:0) => Cytidine monophosphate + hydron + CL(12:0/12:0/16:1(11Z)/22:0)
PG(12:0/12:0) + CDP-DG(16:0/16:0) => Cytidine monophosphate + hydron + CL(12:0/12:0/16:1(11Z)/22:1(11Z))
PG(12:0/12:0) + CDP-DG(16:1(11Z)/22:1(9Z)) => Cytidine monophosphate + hydron + CL(12:0/12:0/16:1(11Z)/22:1(9Z))
PG(12:0/12:0) + CDP-DG(16:1(11Z)/24:0) => Cytidine monophosphate + hydron + CL(12:0/12:0/16:1(11Z)/24:0)
PG(12:0/12:0) + CDP-DG(16:1(11Z)/24:1(11Z)) => Cytidine monophosphate + hydron + CL(12:0/12:0/16:1(11Z)/24:1(11Z))
PG(12:0/12:0) + CDP-DG(16:1(11Z)/24:1(9Z)) => Cytidine monophosphate + hydron + CL(12:0/12:0/16:1(11Z)/24:1(9Z))
PG(12:0/12:0) + CDP-DG(16:1(11Z)/26:0) => Cytidine monophosphate + hydron + CL(12:0/12:0/16:1(11Z)/26:0)
PG(12:0/12:0) + CDP-DG(16:0/16:0) => Cytidine monophosphate + hydron + CL(12:0/12:0/20:0/22:1(11Z))
PG(12:0/12:0) + CDP-DG(20:0/22:1(9Z)) => Cytidine monophosphate + hydron + CL(12:0/12:0/20:0/22:1(9Z))
PG(12:0/12:0) + CDP-DG(20:0/24:0) => Cytidine monophosphate + hydron + CL(12:0/12:0/20:0/24:0)
PG(12:0/12:0) + CDP-DG(20:0/24:1(11Z)) => Cytidine monophosphate + hydron + CL(12:0/12:0/20:0/24:1(11Z))
PG(12:0/12:0) + CDP-DG(20:0/24:1(9Z)) => Cytidine monophosphate + hydron + CL(12:0/12:0/20:0/24:1(9Z))
PG(12:0/12:0) + CDP-DG(20:0/26:0) => Cytidine monophosphate + hydron + CL(12:0/12:0/20:0/26:0)
PG(12:0/12:0) + CDP-DG(20:0/26:1(11Z)) => Cytidine monophosphate + hydron + CL(12:0/12:0/20:0/26:1(11Z))
PG(12:0/12:0) + CDP-DG(20:0/26:1(9Z)) => Cytidine monophosphate + hydron + CL(12:0/12:0/20:0/26:1(9Z))
PG(12:0/12:0) + CDP-DG(20:0/28:0) => Cytidine monophosphate + hydron + CL(12:0/12:0/20:0/28:0)
PG(12:0/12:0) + CDP-DG(20:0/28:1(9Z)) => Cytidine monophosphate + hydron + CL(12:0/12:0/20:0/28:1(9Z))
PG(12:0/12:0) + CDP-DG(16:0/16:0) => Cytidine monophosphate + hydron + CL(12:0/12:0/20:1(11Z)/22:1(11Z))
PG(12:0/12:0) + CDP-DG(20:1(11Z)/22:1(9Z)) => Cytidine monophosphate + hydron + CL(12:0/12:0/20:1(11Z)/22:1(9Z))
PG(12:0/12:0) + CDP-DG(20:1(11Z)/24:0) => Cytidine monophosphate + hydron + CL(12:0/12:0/20:1(11Z)/24:0)
PG(12:0/12:0) + CDP-DG(20:1(11Z)/24:1(11Z)) => Cytidine monophosphate + hydron + CL(12:0/12:0/20:1(11Z)/24:1(11Z))
PG(12:0/12:0) + CDP-DG(20:1(11Z)/26:0) => Cytidine monophosphate + hydron + CL(12:0/12:0/20:1(11Z)/26:0)
PG(12:0/12:0) + CDP-DG(20:1(11Z)/26:1(11Z)) => Cytidine monophosphate + hydron + CL(12:0/12:0/20:1(11Z)/26:1(11Z))
PG(12:0/12:0) + CDP-DG(20:1(11Z)/26:1(9Z)) => Cytidine monophosphate + hydron + CL(12:0/12:0/20:1(11Z)/26:1(9Z))
PG(12:0/12:0) + CDP-DG(20:1(11Z)/28:0) => Cytidine monophosphate + hydron + CL(12:0/12:0/20:1(11Z)/28:0)
PG(12:0/12:0) + CDP-DG(20:1(11Z)/28:1(9Z)) => Cytidine monophosphate + hydron + CL(12:0/12:0/20:1(11Z)/28:1(9Z))
PG(12:0/12:0) + CDP-DG(20:1(13Z)/22:0) => Cytidine monophosphate + hydron + CL(12:0/12:0/20:1(13Z)/22:0)
PG(12:0/12:0) + CDP-DG(16:0/16:0) => Cytidine monophosphate + hydron + CL(12:0/12:0/20:1(13Z)/22:1(11Z))

## Pathways
Cardiolipin Biosynthesis (PW002431); Cardiolipin Biosynthesis CL(10:0/10:0/10:0/28:0) (PW003484); Cardiolipin Biosynthesis CL(10:0/10:0/10:0/30:0) (PW003501); Cardiolipin Biosynthesis CL(10:0/10:0/12:0/26:0) (PW003502); Cardiolipin Biosynthesis CL(10:0/10:0/12:0/28:0) (PW003503)

## Metabolites
Glycerol; Cytidine monophosphate; hydron; PG(16:0/16:1(9Z)); PG(16:0/18:1(9Z)); PG(16:1(9Z)/16:1(9Z)); PG(18:1(9Z)/18:1(9Z)); CL(10:0/10:0/10:0/28:0); CL(10:0/10:0/10:0/30:0); CL(10:0/10:0/12:0/26:0); CL(10:0/10:0/12:0/28:0); CL(10:0/10:0/12:0/28:1(11Z)); CL(10:0/10:0/12:0/28:1(9Z)); CL(10:0/10:0/12:0/30:0); CL(10:0/10:0/14:0/24:0); CL(10:0/10:0/14:0/26:0); CL(10:0/10:0/14:0/26:1(11Z)); CL(10:0/10:0/14:0/26:1(9Z)); CL(10:0/10:0/14:0/28:0); CL(10:0/10:0/14:0/28:1(11Z)); CL(10:0/10:0/14:0/28:1(9Z)); CL(10:0/10:0/14:0/30:0); CL(10:0/10:0/14:1(11Z)/26:0); CL(10:0/10:0/14:1(11Z)/26:1(11Z)); CL(10:0/10:0/14:1(11Z)/26:1(9Z)); CL(10:0/10:0/14:1(11Z)/28:0); CL(10:0/10:0/14:1(11Z)/28:1(11Z)); CL(10:0/10:0/14:1(11Z)/28:1(9Z)); CL(10:0/10:0/14:1(11Z)/30:0); CL(10:0/10:0/14:1(9Z)/26:0); CL(10:0/10:0/14:1(9Z)/26:1(11Z)); CL(10:0/10:0/14:1(9Z)/26:1(9Z)); CL(10:0/10:0/14:1(9Z)/28:0); CL(10:0/10:0/14:1(9Z)/28:1(11Z)); CL(10:0/10:0/14:1(9Z)/28:1(9Z)); CL(10:0/10:0/14:1(9Z)/30:0); CL(10:0/10:0/15:0/25:0); CL(10:0/10:0/15:0/25:1(11Z)); CL(10:0/10:0/15:0/25:1(9Z)); CL(10:0/10:0/15:0/27:0); CL(10:0/10:0/15:0/27:1(11Z)); CL(10:0/10:0/15:0/27:1(9Z)); CL(10:0/10:0/15:0/29:0); CL(10:0/10:0/15:1(11Z)/25:0); CL(10:0/10:0/15:1(11Z)/25:1(11Z)); CL(10:0/10:0/15:1(11Z)/25:1(9Z)); CL(10:0/10:0/15:1(11Z)/27:0); CL(10:0/10:0/15:1(11Z)/27:1(11Z)); CL(10:0/10:0/15:1(11Z)/27:1(9Z)); CL(10:0/10:0/15:1(11Z)/29:0); CL(10:0/10:0/15:1(9Z)/25:0); CL(10:0/10:0/15:1(9Z)/25:1(11Z)); CL(10:0/10:0/15:1(9Z)/25:1(9Z)); CL(10:0/10:0/15:1(9Z)/27:0); CL(10:0/10:0/15:1(9Z)/27:1(11Z)); CL(10:0/10:0/15:1(9Z)/27:1(9Z)); CL(10:0/10:0/15:1(9Z)/29:0); CL(10:0/10:0/16:0/22:0); CL(10:0/10:0/16:0/24:0); CL(10:0/10:0/16:0/24:1(11Z)); CL(10:0/10:0/16:0/24:1(9Z)); CL(10:0/10:0/16:0/26:0); CL(10:0/10:0/16:0/26:1(11Z)); CL(10:0/10:0/16:0/26:1(9Z)); CL(10:0/10:0/16:0/28:0); CL(10:0/10:0/16:0/28:1(11Z)); CL(10:0/10:0/16:0/28:1(9Z)); CL(10:0/10:0/16:0/30:0); CL(10:0/10:0/16:1(11Z)/24:0); CL(10:0/10:0/16:1(11Z)/24:1(11Z)); CL(10:0/10:0/16:1(11Z)/24:1(9Z)); CL(10:0/10:0/16:1(11Z)/26:0); CL(10:0/10:0/16:1(11Z)/26:1(11Z)); CL(10:0/10:0/16:1(11Z)/26:1(9Z)); CL(10:0/10:0/16:1(11Z)/28:0); CL(10:0/10:0/16:1(11Z)/28:1(11Z)); CL(10:0/10:0/16:1(11Z)/28:1(9Z)); CL(10:0/10:0/16:1(11Z)/30:0); CL(10:0/10:0/16:1(9Z)/24:0); CL(10:0/10:0/16:1(9Z)/24:1(11Z)); CL(10:0/10:0/16:1(9Z)/24:1(9Z)); CL(10:0/10:0/16:1(9Z)/26:0); CL(10:0/10:0/16:1(9Z)/26:1(11Z)); CL(10:0/10:0/16:1(9Z)/26:1(9Z)); CL(10:0/10:0/16:1(9Z)/28:0); CL(10:0/10:0/16:1(9Z)/28:1(11Z)); CL(10:0/10:0/16:1(9Z)/28:1(9Z)); CL(10:0/10:0/16:1(9Z)/30:0); CL(10:0/10:0/18:0/20:0); CL(10:0/10:0/18:0/22:0); CL(10:0/10:0/18:0/22:1(11Z)); CL(10:0/10:0/18:0/22:1(9Z)); CL(10:0/10:0/18:0/24:0); CL(10:0/10:0/18:0/24:1(11Z)); CL(10:0/10:0/18:0/24:1(9Z)); CL(10:0/10:0/18:0/26:0); CL(10:0/10:0/18:0/26:1(11Z)); CL(10:0/10:0/18:0/26:1(9Z)); CL(10:0/10:0/18:0/28:0); CL(10:0/10:0/18:0/28:1(11Z)); CL(10:0/10:0/18:0/28:1(9Z)); CL(10:0/10:0/18:0/30:0); CL(10:0/10:0/18:1(11Z)/22:0); CL(10:0/10:0/18:1(11Z)/22:1(11Z)); CL(10:0/10:0/18:1(11Z)/22:1(9Z)); CL(10:0/10:0/18:1(11Z)/24:0); CL(10:0/10:0/18:1(11Z)/24:1(11Z)); CL(10:0/10:0/18:1(11Z)/24:1(9Z)); CL(10:0/10:0/18:1(11Z)/26:0); CL(10:0/10:0/18:1(11Z)/26:1(11Z)); CL(10:0/10:0/18:1(11Z)/26:1(9Z)); CL(10:0/10:0/18:1(11Z)/28:0); CL(10:0/10:0/18:1(11Z)/28:1(11Z)); CL(10:0/10:0/18:1(11Z)/28:1(9Z)); CL(10:0/10:0/18:1(11Z)/30:0); CL(10:0/10:0/18:1(9Z)/22:0); CL(10:0/10:0/18:1(9Z)/22:1(11Z)); CL(10:0/10:0/18:1(9Z)/22:1(9Z)); CL(10:0/10:0/18:1(9Z)/24:0); CL(10:0/10:0/18:1(9Z)/24:1(11Z)); CL(10:0/10:0/18:1(9Z)/24:1(9Z)); CL(10:0/10:0/18:1(9Z)/26:0); CL(10:0/10:0/18:1(9Z)/26:1(11Z)); CL(10:0/10:0/18:1(9Z)/26:1(9Z)); CL(10:0/10:0/18:1(9Z)/28:0); CL(10:0/10:0/18:1(9Z)/28:1(11Z)); CL(10:0/10:0/18:1(9Z)/28:1(9Z)); CL(10:0/10:0/18:1(9Z)/30:0); CL(10:0/10:0/20:0/20:1(11Z)); CL(10:0/10:0/20:0/20:1(13Z)); CL(10:0/10:0/20:0/22:0); CL(10:0/10:0/20:0/22:1(11Z)); CL(10:0/10:0/20:0/22:1(9Z)); CL(10:0/10:0/20:0/24:0); CL(10:0/10:0/20:0/24:1(11Z)); CL(10:0/10:0/20:0/24:1(9Z)); CL(10:0/10:0/20:0/26:0); CL(10:0/10:0/20:0/26:1(11Z)); CL(10:0/10:0/20:0/26:1(9Z)); CL(10:0/10:0/20:0/28:0); CL(10:0/10:0/20:0/28:1(11Z)); CL(10:0/10:0/20:0/28:1(9Z)); CL(10:0/10:0/20:0/30:0); CL(10:0/10:0/20:1(11Z)/22:0); CL(10:0/10:0/20:1(11Z)/22:1(11Z)); CL(10:0/10:0/20:1(11Z)/22:1(9Z)); CL(10:0/10:0/20:1(11Z)/24:0); CL(10:0/10:0/20:1(11Z)/24:1(11Z)); CL(10:0/10:0/20:1(11Z)/24:1(9Z)); CL(10:0/10:0/20:1(11Z)/26:0); CL(10:0/10:0/20:1(11Z)/26:1(11Z)); CL(10:0/10:0/20:1(11Z)/26:1(9Z)); CL(10:0/10:0/20:1(11Z)/28:0); CL(10:0/10:0/20:1(11Z)/28:1(11Z)); CL(10:0/10:0/20:1(11Z)/28:1(9Z)); CL(10:0/10:0/20:1(11Z)/30:0); CL(10:0/10:0/20:1(13Z)/22:0); CL(10:0/10:0/20:1(13Z)/22:1(11Z)); CL(10:0/10:0/20:1(13Z)/22:1(9Z)); CL(10:0/10:0/20:1(13Z)/24:0); CL(10:0/10:0/20:1(13Z)/24:1(11Z)); CL(10:0/10:0/20:1(13Z)/24:1(9Z)); CL(10:0/10:0/20:1(13Z)/26:0); CL(10:0/10:0/20:1(13Z)/26:1(11Z)); CL(10:0/10:0/20:1(13Z)/26:1(9Z)); CL(10:0/10:0/20:1(13Z)/28:0); CL(10:0/10:0/20:1(13Z)/28:1(11Z)); CL(10:0/10:0/20:1(13Z)/28:1(9Z)); CL(10:0/10:0/20:1(13Z)/30:0); CL(10:0/10:0/22:0/22:1(11Z)); CL(10:0/10:0/22:0/22:1(9Z)); CL(10:0/10:0/22:0/24:0); CL(10:0/10:0/22:0/24:1(11Z)); CL(10:0/10:0/22:0/24:1(9Z)); CL(10:0/10:0/22:0/26:0); CL(10:0/10:0/22:0/26:1(11Z)); CL(10:0/10:0/22:0/26:1(9Z)); CL(10:0/10:0/22:0/28:0); CL(10:0/10:0/22:0/28:1(11Z)); CL(10:0/10:0/22:0/28:1(9Z)); CL(10:0/10:0/22:0/30:0); CL(10:0/10:0/22:1(11Z)/24:0); CL(10:0/10:0/22:1(11Z)/24:1(11Z)); CL(10:0/10:0/22:1(11Z)/24:1(9Z)); CL(10:0/10:0/22:1(11Z)/26:0); CL(10:0/10:0/22:1(11Z)/26:1(11Z)); CL(10:0/10:0/22:1(11Z)/26:1(9Z)); CL(10:0/10:0/22:1(11Z)/28:0); CL(10:0/10:0/22:1(11Z)/28:1(11Z)); CL(10:0/10:0/22:1(11Z)/28:1(9Z)); CL(10:0/10:0/22:1(11Z)/30:0); CL(10:0/10:0/22:1(9Z)/24:0); CL(10:0/10:0/22:1(9Z)/24:1(11Z)); CL(10:0/10:0/22:1(9Z)/24:1(9Z)); CL(10:0/10:0/22:1(9Z)/26:0); CL(10:0/10:0/22:1(9Z)/26:1(11Z)); CL(10:0/10:0/22:1(9Z)/26:1(9Z)); CL(10:0/10:0/22:1(9Z)/28:0); CL(10:0/10:0/22:1(9Z)/28:1(11Z)); CL(10:0/10:0/22:1(9Z)/28:1(9Z)); CL(10:0/10:0/22:1(9Z)/30:0); CL(10:0/10:0/23:1(11Z)/25:0); CL(10:0/10:0/23:1(11Z)/25:1(11Z)); CL(10:0/10:0/23:1(11Z)/25:1(9Z)); CL(10:0/10:0/23:1(11Z)/27:0); CL(10:0/10:0/23:1(11Z)/27:1(11Z)); CL(10:0/10:0/23:1(11Z)/27:1(9Z)); CL(10:0/10:0/23:1(11Z)/29:0); CL(10:0/10:0/23:1(9Z)/25:0); CL(10:0/10:0/23:1(9Z)/25:1(11Z)); CL(10:0/10:0/23:1(9Z)/25:1(9Z)); CL(10:0/10:0/23:1(9Z)/27:0); CL(10:0/10:0/23:1(9Z)/27:1(11Z)); CL(10:0/10:0/23:1(9Z)/27:1(9Z)); CL(10:0/10:0/23:1(9Z)/29:0); CL(10:0/10:0/24:0/26:0); CL(10:0/10:0/24:0/26:1(11Z)); CL(10:0/10:0/24:0/26:1(9Z)); CL(10:0/10:0/24:0/28:0); CL(10:0/10:0/24:0/28:1(11Z)); CL(10:0/10:0/24:0/28:1(9Z)); CL(10:0/10:0/24:1(11Z)/24:0); CL(10:0/10:0/24:1(11Z)/26:0); CL(10:0/10:0/24:1(11Z)/26:1(11Z)); CL(10:0/10:0/24:1(11Z)/26:1(9Z)); CL(10:0/10:0/24:1(11Z)/28:0); CL(10:0/10:0/24:1(11Z)/28:1(11Z)); CL(10:0/10:0/24:1(11Z)/28:1(9Z)); CL(10:0/10:0/24:1(9Z)/24:0); CL(10:0/10:0/24:1(9Z)/26:0); CL(10:0/10:0/24:1(9Z)/26:1(11Z)); CL(10:0/10:0/24:1(9Z)/26:1(9Z)); CL(10:0/10:0/24:1(9Z)/28:0); CL(10:0/10:0/24:1(9Z)/28:1(11Z)); CL(10:0/10:0/24:1(9Z)/28:1(9Z)); CL(10:0/10:0/25:0/25:1(11Z)); CL(10:0/10:0/25:0/25:1(9Z)); CL(10:0/10:0/25:0/27:0); CL(10:0/10:0/25:0/27:1(11Z)); CL(10:0/10:0/25:0/27:1(9Z)); CL(10:0/10:0/25:1(11Z)/27:0); CL(10:0/10:0/25:1(11Z)/27:1(11Z)); CL(10:0/10:0/25:1(11Z)/27:1(9Z)); CL(10:0/10:0/25:1(9Z)/27:0); CL(10:0/10:0/25:1(9Z)/27:1(11Z)); CL(10:0/10:0/25:1(9Z)/27:1(9Z)); CL(10:0/10:0/26:0/26:1(11Z)); CL(10:0/10:0/26:0/26:1(9Z)); CL(10:0/12:0/12:0/24:0); CL(10:0/12:0/12:0/26:0); CL(10:0/12:0/12:0/26:1(11Z)); CL(10:0/12:0/12:0/26:1(9Z)); CL(10:0/12:0/12:0/28:0); CL(10:0/12:0/12:0/28:1(11Z)); CL(10:0/12:0/12:0/28:1(9Z)); CL(10:0/12:0/12:0/30:0); CL(10:0/12:0/14:0/22:0); CL(10:0/12:0/14:0/24:0); CL(10:0/12:0/14:0/24:1(11Z)); CL(10:0/12:0/14:0/24:1(9Z)); CL(10:0/12:0/14:0/26:0); CL(10:0/12:0/14:0/26:1(11Z)); CL(10:0/12:0/14:0/26:1(9Z)); CL(10:0/12:0/14:0/28:0); CL(10:0/12:0/14:0/28:1(11Z)); CL(10:0/12:0/14:0/28:1(9Z)); CL(10:0/12:0/14:0/30:0); CL(10:0/12:0/14:1(11Z)/24:0); CL(10:0/12:0/14:1(11Z)/24:1(11Z)); CL(10:0/12:0/14:1(11Z)/24:1(9Z)); CL(10:0/12:0/14:1(11Z)/26:0); CL(10:0/12:0/14:1(11Z)/26:1(11Z)); CL(10:0/12:0/14:1(11Z)/26:1(9Z)); CL(10:0/12:0/14:1(11Z)/28:0); CL(10:0/12:0/14:1(11Z)/28:1(11Z)); CL(10:0/12:0/14:1(11Z)/28:1(9Z)); CL(10:0/12:0/14:1(11Z)/30:0); CL(10:0/12:0/14:1(9Z)/24:0); CL(10:0/12:0/14:1(9Z)/24:1(11Z)); CL(10:0/12:0/14:1(9Z)/24:1(9Z)); CL(10:0/12:0/14:1(9Z)/26:0); CL(10:0/12:0/14:1(9Z)/26:1(11Z)); CL(10:0/12:0/14:1(9Z)/26:1(9Z)); CL(10:0/12:0/14:1(9Z)/28:0); CL(10:0/12:0/14:1(9Z)/28:1(11Z)); CL(10:0/12:0/14:1(9Z)/28:1(9Z)); CL(10:0/12:0/14:1(9Z)/30:0); CL(10:0/12:0/15:0/23:1(11Z)); CL(10:0/12:0/15:0/23:1(9Z)); CL(10:0/12:0/15:0/25:0); CL(10:0/12:0/15:0/25:1(11Z)); CL(10:0/12:0/15:0/25:1(9Z)); CL(10:0/12:0/15:0/27:0); CL(10:0/12:0/15:0/27:1(11Z)); CL(10:0/12:0/15:0/27:1(9Z)); CL(10:0/12:0/15:0/29:0); CL(10:0/12:0/15:1(11Z)/23:1(11Z)); CL(10:0/12:0/15:1(11Z)/23:1(9Z)); CL(10:0/12:0/15:1(11Z)/25:0); CL(10:0/12:0/15:1(11Z)/25:1(11Z)); CL(10:0/12:0/15:1(11Z)/25:1(9Z)); CL(10:0/12:0/15:1(11Z)/27:0); CL(10:0/12:0/15:1(11Z)/27:1(11Z)); CL(10:0/12:0/15:1(11Z)/27:1(9Z)); CL(10:0/12:0/15:1(11Z)/29:0); CL(10:0/12:0/15:1(9Z)/23:1(11Z)); CL(10:0/12:0/15:1(9Z)/23:1(9Z)); CL(10:0/12:0/15:1(9Z)/25:0); CL(10:0/12:0/15:1(9Z)/25:1(11Z)); CL(10:0/12:0/15:1(9Z)/25:1(9Z)); CL(10:0/12:0/15:1(9Z)/27:0); CL(10:0/12:0/15:1(9Z)/27:1(11Z)); CL(10:0/12:0/15:1(9Z)/27:1(9Z)); CL(10:0/12:0/15:1(9Z)/29:0); CL(10:0/12:0/16:0/20:0); CL(10:0/12:0/16:0/22:0); CL(10:0/12:0/16:0/22:1(11Z)); CL(10:0/12:0/16:0/22:1(9Z)); CL(10:0/12:0/16:0/24:0); CL(10:0/12:0/16:0/24:1(11Z)); CL(10:0/12:0/16:0/24:1(9Z)); CL(10:0/12:0/16:0/26:0); CL(10:0/12:0/16:0/26:1(11Z)); CL(10:0/12:0/16:0/26:1(9Z)); CL(10:0/12:0/16:0/28:0); CL(10:0/12:0/16:0/28:1(11Z)); CL(10:0/12:0/16:0/28:1(9Z)); CL(10:0/12:0/16:0/30:0); CL(10:0/12:0/16:1(11Z)/22:0); CL(10:0/12:0/16:1(11Z)/22:1(11Z)); CL(10:0/12:0/16:1(11Z)/22:1(9Z)); CL(10:0/12:0/16:1(11Z)/24:0); CL(10:0/12:0/16:1(11Z)/24:1(11Z)); CL(10:0/12:0/16:1(11Z)/24:1(9Z)); CL(10:0/12:0/16:1(11Z)/26:0); CL(10:0/12:0/16:1(11Z)/26:1(11Z)); CL(10:0/12:0/16:1(11Z)/26:1(9Z)); CL(10:0/12:0/16:1(11Z)/28:0); CL(10:0/12:0/16:1(11Z)/28:1(11Z)); CL(10:0/12:0/16:1(11Z)/28:1(9Z)); CL(10:0/12:0/16:1(11Z)/30:0); CL(10:0/12:0/16:1(9Z)/22:0); CL(10:0/12:0/16:1(9Z)/22:1(11Z)); CL(10:0/12:0/16:1(9Z)/22:1(9Z)); CL(10:0/12:0/16:1(9Z)/24:0); CL(10:0/12:0/16:1(9Z)/24:1(11Z)); CL(10:0/12:0/16:1(9Z)/24:1(9Z)); CL(10:0/12:0/16:1(9Z)/26:0); CL(10:0/12:0/16:1(9Z)/26:1(11Z)); CL(10:0/12:0/16:1(9Z)/26:1(9Z)); CL(10:0/12:0/16:1(9Z)/28:0); CL(10:0/12:0/16:1(9Z)/28:1(11Z)); CL(10:0/12:0/16:1(9Z)/28:1(9Z)); CL(10:0/12:0/16:1(9Z)/30:0); CL(10:0/12:0/18:0/18:0); CL(10:0/12:0/18:0/20:0); CL(10:0/12:0/18:0/20:1(11Z)); CL(10:0/12:0/18:0/20:1(13Z)); CL(10:0/12:0/18:0/22:0); CL(10:0/12:0/18:0/22:1(11Z)); CL(10:0/12:0/18:0/22:1(9Z)); CL(10:0/12:0/18:0/24:0); CL(10:0/12:0/18:0/24:1(11Z)); CL(10:0/12:0/18:0/24:1(9Z)); CL(10:0/12:0/18:0/26:0); CL(10:0/12:0/18:0/26:1(11Z)); CL(10:0/12:0/18:0/26:1(9Z)); CL(10:0/12:0/18:0/28:0); CL(10:0/12:0/18:0/28:1(11Z)); CL(10:0/12:0/18:0/28:1(9Z)); CL(10:0/12:0/18:0/30:0); CL(10:0/12:0/18:1(11Z)/20:0); CL(10:0/12:0/18:1(11Z)/20:1(11Z)); CL(10:0/12:0/18:1(11Z)/20:1(13Z)); CL(10:0/12:0/18:1(11Z)/22:0); CL(10:0/12:0/18:1(11Z)/22:1(11Z)); CL(10:0/12:0/18:1(11Z)/22:1(9Z)); CL(10:0/12:0/18:1(11Z)/24:0); CL(10:0/12:0/18:1(11Z)/24:1(11Z)); CL(10:0/12:0/18:1(11Z)/24:1(9Z)); CL(10:0/12:0/18:1(11Z)/26:0); CL(10:0/12:0/18:1(11Z)/26:1(11Z)); CL(10:0/12:0/18:1(11Z)/26:1(9Z)); CL(10:0/12:0/18:1(11Z)/28:0); CL(10:0/12:0/18:1(11Z)/28:1(11Z)); CL(10:0/12:0/18:1(11Z)/28:1(9Z)); CL(10:0/12:0/18:1(11Z)/30:0); CL(10:0/12:0/18:1(9Z)/20:0); CL(10:0/12:0/18:1(9Z)/20:1(11Z)); CL(10:0/12:0/18:1(9Z)/20:1(13Z)); CL(10:0/12:0/18:1(9Z)/22:0); CL(10:0/12:0/18:1(9Z)/22:1(11Z)); CL(10:0/12:0/18:1(9Z)/22:1(9Z)); CL(10:0/12:0/18:1(9Z)/24:0); CL(10:0/12:0/18:1(9Z)/24:1(11Z)); CL(10:0/12:0/18:1(9Z)/24:1(9Z)); CL(10:0/12:0/18:1(9Z)/26:0); CL(10:0/12:0/18:1(9Z)/26:1(11Z)); CL(10:0/12:0/18:1(9Z)/26:1(9Z)); CL(10:0/12:0/18:1(9Z)/28:0); CL(10:0/12:0/18:1(9Z)/28:1(11Z)); CL(10:0/12:0/18:1(9Z)/28:1(9Z)); CL(10:0/12:0/18:1(9Z)/30:0); CL(10:0/12:0/20:0/20:0); CL(10:0/12:0/20:0/20:1(11Z)); CL(10:0/12:0/20:0/20:1(13Z)); CL(10:0/12:0/20:0/22:0); CL(10:0/12:0/20:0/22:1(11Z)); CL(10:0/12:0/20:0/22:1(9Z)); CL(10:0/12:0/20:0/24:0); CL(10:0/12:0/20:0/24:1(11Z)); CL(10:0/12:0/20:0/24:1(9Z)); CL(10:0/12:0/20:0/26:0); CL(10:0/12:0/20:0/26:1(11Z)); CL(10:0/12:0/20:0/26:1(9Z)); CL(10:0/12:0/20:0/28:0); CL(10:0/12:0/20:0/28:1(11Z)); CL(10:0/12:0/20:0/28:1(9Z)); CL(10:0/12:0/20:0/30:0); CL(10:0/12:0/20:1(11Z)/20:1(11Z)); CL(10:0/12:0/20:1(11Z)/20:1(13Z)); CL(10:0/12:0/20:1(11Z)/22:0); CL(10:0/12:0/20:1(11Z)/22:1(11Z)); CL(10:0/12:0/20:1(11Z)/22:1(9Z)); CL(10:0/12:0/20:1(11Z)/24:0); CL(10:0/12:0/20:1(11Z)/24:1(11Z)); CL(10:0/12:0/20:1(11Z)/24:1(9Z)); CL(10:0/12:0/20:1(11Z)/26:0); CL(10:0/12:0/20:1(11Z)/26:1(11Z)); CL(10:0/12:0/20:1(11Z)/26:1(9Z)); CL(10:0/12:0/20:1(11Z)/28:0); CL(10:0/12:0/20:1(11Z)/28:1(11Z)); CL(10:0/12:0/20:1(11Z)/28:1(9Z)); CL(10:0/12:0/20:1(11Z)/30:0); CL(10:0/12:0/20:1(13Z)/20:1(11Z)); CL(10:0/12:0/20:1(13Z)/20:1(13Z)); CL(10:0/12:0/20:1(13Z)/22:0); CL(10:0/12:0/20:1(13Z)/22:1(11Z)); CL(10:0/12:0/20:1(13Z)/22:1(9Z)); CL(10:0/12:0/20:1(13Z)/24:0); CL(10:0/12:0/20:1(13Z)/24:1(11Z)); CL(10:0/12:0/20:1(13Z)/24:1(9Z)); CL(10:0/12:0/20:1(13Z)/26:0); CL(10:0/12:0/20:1(13Z)/26:1(11Z)); CL(10:0/12:0/20:1(13Z)/26:1(9Z)); CL(10:0/12:0/20:1(13Z)/28:0); CL(10:0/12:0/20:1(13Z)/28:1(11Z)); CL(10:0/12:0/20:1(13Z)/28:1(9Z)); CL(10:0/12:0/20:1(13Z)/30:0); CL(10:0/12:0/22:0/22:0); CL(10:0/12:0/22:0/22:1(11Z)); CL(10:0/12:0/22:0/22:1(9Z)); CL(10:0/12:0/22:0/24:0); CL(10:0/12:0/22:0/24:1(11Z)); CL(10:0/12:0/22:0/24:1(9Z)); CL(10:0/12:0/22:0/26:0); CL(10:0/12:0/22:0/26:1(11Z)); CL(10:0/12:0/22:0/26:1(9Z)); CL(10:0/12:0/22:0/28:0); CL(10:0/12:0/22:0/28:1(11Z)); CL(10:0/12:0/22:0/28:1(9Z)); CL(10:0/12:0/22:1(11Z)/22:1(11Z)); CL(10:0/12:0/22:1(11Z)/22:1(9Z)); CL(10:0/12:0/22:1(11Z)/24:0); CL(10:0/12:0/22:1(11Z)/24:1(11Z)); CL(10:0/12:0/22:1(11Z)/24:1(9Z)); CL(10:0/12:0/22:1(11Z)/26:0); CL(10:0/12:0/22:1(11Z)/26:1(11Z)); CL(10:0/12:0/22:1(11Z)/26:1(9Z)); CL(10:0/12:0/22:1(11Z)/28:0); CL(10:0/12:0/22:1(11Z)/28:1(11Z)); CL(10:0/12:0/22:1(11Z)/28:1(9Z)); CL(10:0/12:0/22:1(9Z)/22:1(11Z)); CL(10:0/12:0/22:1(9Z)/22:1(9Z)); CL(10:0/12:0/22:1(9Z)/24:0); CL(10:0/12:0/22:1(9Z)/24:1(11Z)); CL(10:0/12:0/22:1(9Z)/24:1(9Z)); CL(10:0/12:0/22:1(9Z)/26:0); CL(10:0/12:0/22:1(9Z)/26:1(11Z)); CL(10:0/12:0/22:1(9Z)/26:1(9Z))